Escherichia coli K-12 MG1655: enzymatic reactions outside pathways, EC 4.5

Source: EcoCyc

Reactions:
- 3-chloro-D-alanine + thioglycolate => H+ + S-carboxymethyl-D-cysteine + chloride (EC 4.5.1.2; ALADEHYDCHLORO-RXN)
   enzyme: 3-chloro-D-alanine dehydrochlorinase, encoded by dcyD (b1919); inhibited by L-penicillamine, phenylhydrazine, D-penicillamine, p-chloromercuribenzoate, hydroxylamine; Km thioglycolate 18700 µM; evidence: experimental, PMID 3908101
